A KEGG ortholog group

Name of this ortholog: small nucleolar RNA SNOR143
KEGG ortholog K28294
Symbol: SNOR143

Genes in model organisms:
* Arabidopsis thaliana (thale cress): AT1G06453
